Curated chemical-gene interactions, Comparative Toxicogenomics Database (part 49 of 72)
Organism: Homo sapiens

- [Vehicle Emissions results in increased abundance of the compound] which results in decreased expression of RNF121 mRNA (PMID 36877189)
- [Air Pollutants results in increased abundance of the compound] which results in increased expression of RNF125 mRNA (PMID 38156290)
- [Air Pollutants results in increased abundance of the compound] which results in increased expression of RNF126 mRNA (PMID 37586242)
- [[Gasoline co-treated with 1-Butanol] results in increased abundance of [the compound co-treated with Polycyclic Aromatic Hydrocarbons]] which results in increased expression of RNF126 mRNA (PMID 29432896)
- [[Gasoline co-treated with Ethanol] results in increased abundance of [the compound co-treated with Polycyclic Aromatic Hydrocarbons]] which results in increased expression of RNF126 mRNA (PMID 29432896)
- [[Gasoline co-treated with isobutyl alcohol] results in increased abundance of [the compound co-treated with Polycyclic Aromatic Hydrocarbons]] which results in increased expression of RNF126 mRNA (PMID 29432896)
- [Air Pollutants results in increased abundance of the compound] which results in decreased expression of RNF128 mRNA (PMID 37586242, 38156290)
- [Air Pollutants results in increased abundance of the compound] which results in decreased expression of RNF135 mRNA (PMID 37586242)
- [Air Pollutants results in increased abundance of the compound] which results in decreased expression of RNF138 mRNA (PMID 37586242)
- [Air Pollutants results in increased abundance of the compound] which results in decreased expression of RNF139 mRNA (PMID 37586242)
- [Air Pollutants results in increased abundance of the compound analog] which results in increased expression of RNF14 mRNA (PMID 38156290)
- [Air Pollutants results in increased abundance of the compound] which results in decreased expression of RNF14 mRNA (PMID 37586242)
- [Air Pollutants results in increased abundance of the compound] which results in increased expression of RNF14 mRNA (PMID 38156290)
- [Air Pollutants results in increased abundance of the compound] which results in decreased expression of RNF144B mRNA (PMID 38156290)
- [Air Pollutants results in increased abundance of the compound] which results in decreased expression of RNF145 mRNA (PMID 38156290)
- [Vehicle Emissions results in increased abundance of the compound] which results in increased expression of RNF145 mRNA (PMID 36877189)
- 2-methyl-2H-pyrazole-3-carboxylic acid (2-methyl-4-o-tolylazophenyl)amide inhibits the reaction [the compound results in decreased expression of RNF146 mRNA] (PMID 28655636)
- [Air Pollutants results in increased abundance of the compound analog] which results in increased expression of RNF150 mRNA (PMID 38156290)
- [Air Pollutants results in increased abundance of the compound] which results in increased expression of RNF150 mRNA (PMID 38156290)
- [Air Pollutants results in increased abundance of the compound] which results in decreased expression of RNF157 mRNA (PMID 38156290)
- [Vehicle Emissions results in increased abundance of the compound] which results in increased expression of RNF167 mRNA (PMID 36877189)
- [Air Pollutants results in increased abundance of the compound] which results in decreased expression of RNF169 mRNA (PMID 37586242)
- [Air Pollutants results in increased abundance of the compound analog] which results in increased expression of RNF175 mRNA (PMID 38156290)
- [Vehicle Emissions results in increased abundance of the compound] which results in increased expression of RNF175 mRNA (PMID 38156290)
- [Air Pollutants results in increased abundance of the compound] which results in decreased expression of RNF182 mRNA (PMID 37586242)
- 2-methyl-2H-pyrazole-3-carboxylic acid (2-methyl-4-o-tolylazophenyl)amide inhibits the reaction [the compound results in decreased expression of RNF19A mRNA] (PMID 28655636)
- [Air Pollutants results in increased abundance of the compound] which results in increased expression of RNF19B mRNA (PMID 38156290)
- [[Gasoline co-treated with 1-Butanol] results in increased abundance of [the compound co-treated with Polycyclic Aromatic Hydrocarbons]] which results in increased expression of RNF19B mRNA (PMID 29432896)
- [Air Pollutants results in increased abundance of the compound] which results in decreased expression of RNF20 mRNA (PMID 37586242)
- [[Gasoline co-treated with isobutyl alcohol] results in increased abundance of [the compound co-treated with Polycyclic Aromatic Hydrocarbons]] which results in increased expression of RNF20 mRNA (PMID 29432896)
- 2-methyl-2H-pyrazole-3-carboxylic acid (2-methyl-4-o-tolylazophenyl)amide inhibits the reaction [the compound results in increased expression of RNF214 mRNA] (PMID 28655636)
- [Air Pollutants results in increased abundance of the compound] which results in increased expression of RNF223 mRNA (PMID 38156290)
- [Air Pollutants results in increased abundance of the compound] which results in increased expression of RNF227 mRNA (PMID 38156290)
- [Air Pollutants results in increased abundance of the compound] which results in increased expression of RNF24 mRNA (PMID 38156290)
- [Air Pollutants results in increased abundance of the compound] which results in increased expression of RNF32-DT mRNA (PMID 38156290)
- [Air Pollutants results in increased abundance of the compound] which results in decreased expression of RNF4 mRNA (PMID 37586242)
- [Vehicle Emissions results in increased abundance of the compound] which results in decreased expression of RNF4 mRNA (PMID 36877189)
- [Vehicle Emissions results in increased abundance of the compound] which results in decreased expression of RNF41 mRNA (PMID 36877189)
- [Air Pollutants results in increased abundance of the compound] which results in increased expression of RNF6 mRNA (PMID 38156290)
- [Air Pollutants results in increased abundance of the compound] which results in decreased expression of RNF7 mRNA (PMID 37586242)
- [Air Pollutants results in increased abundance of the compound] which results in increased expression of RNFT1 mRNA (PMID 38156290)
- [[Gasoline co-treated with 1-Butanol] results in increased abundance of [the compound co-treated with Polycyclic Aromatic Hydrocarbons]] which results in decreased expression of RNFT2 mRNA (PMID 29432896)
- [[Gasoline co-treated with Ethanol] results in increased abundance of [the compound co-treated with Polycyclic Aromatic Hydrocarbons]] which results in decreased expression of RNFT2 mRNA (PMID 29432896)
- [Gasoline results in increased abundance of [the compound co-treated with Polycyclic Aromatic Hydrocarbons]] which results in decreased expression of RNFT2 mRNA (PMID 29432896)
- [[Gasoline co-treated with 1-Butanol] results in increased abundance of [the compound co-treated with Polycyclic Aromatic Hydrocarbons]] which results in increased expression of RNH1 mRNA (PMID 29432896)
- [[Gasoline co-treated with isobutyl alcohol] results in increased abundance of [the compound co-treated with Polycyclic Aromatic Hydrocarbons]] which results in increased expression of RNH1 mRNA (PMID 29432896)
- [Air Pollutants results in increased abundance of the compound] which results in decreased expression of RNPEPL1 mRNA (PMID 38156290)
- [Air Pollutants results in increased abundance of the compound] which results in decreased expression of RNR1 mRNA (PMID 38200189)
- [Air Pollutants results in increased abundance of the compound] which results in decreased expression of RNR2 mRNA (PMID 38200189)
- [[Gasoline co-treated with isobutyl alcohol] results in increased abundance of [the compound co-treated with Polycyclic Aromatic Hydrocarbons]] which results in increased expression of RNU1-1 mRNA (PMID 29432896)
- [Air Pollutants results in increased abundance of the compound] which results in increased expression of RNU2-22P mRNA (PMID 38156290)
- [Air Pollutants results in increased abundance of the compound] which results in decreased expression of RNU4ATAC mRNA (PMID 38156290)
- [[Gasoline co-treated with isobutyl alcohol] results in increased abundance of [the compound co-treated with Polycyclic Aromatic Hydrocarbons]] which results in decreased expression of RNU6-1 mRNA (PMID 29432896)
- [[Gasoline co-treated with Ethanol] results in increased abundance of [the compound co-treated with Polycyclic Aromatic Hydrocarbons]] which results in decreased expression of RNU6-15P mRNA (PMID 29432896)
- [[Gasoline co-treated with isobutyl alcohol] results in increased abundance of [the compound co-treated with Polycyclic Aromatic Hydrocarbons]] which results in decreased expression of RNU6-15P mRNA (PMID 29432896)
- [Gasoline results in increased abundance of [the compound co-treated with Polycyclic Aromatic Hydrocarbons]] which results in decreased expression of RNU6-15P mRNA (PMID 29432896)
- [Air Pollutants results in increased abundance of the compound] which results in decreased expression of RNVU1-4 mRNA (PMID 38156290)
- [[Gasoline co-treated with Ethanol] results in increased abundance of [the compound co-treated with Polycyclic Aromatic Hydrocarbons]] which results in decreased expression of RNY1 mRNA (PMID 29432896)
- [[Gasoline co-treated with isobutyl alcohol] results in increased abundance of [the compound co-treated with Polycyclic Aromatic Hydrocarbons]] which results in decreased expression of RNY1 mRNA (PMID 29432896)
- [Gasoline results in increased abundance of [the compound co-treated with Polycyclic Aromatic Hydrocarbons]] which results in decreased expression of RNY1 mRNA (PMID 29432896)
- [Air Pollutants results in increased abundance of the compound] which results in decreased expression of RNY3 mRNA (PMID 38156290)
- [Vehicle Emissions results in increased abundance of the compound] which results in increased expression of RO60 mRNA (PMID 36877189)
- [Air Pollutants results in increased abundance of the compound] which results in decreased expression of ROBO1 mRNA (PMID 37586242)
- [Vehicle Emissions results in increased abundance of the compound] which results in increased expression of ROBO1 mRNA (PMID 36877189)
- [Air Pollutants results in increased abundance of the compound analog] which results in increased expression of ROBO3 mRNA (PMID 38156290)
- [Air Pollutants results in increased abundance of the compound] which results in increased expression of ROBO3 mRNA (PMID 38156290)
- [Air Pollutants results in increased abundance of the compound] which results in decreased expression of ROGDI mRNA (PMID 38156290)
- [Air Pollutants results in increased abundance of the compound] which results in decreased expression of ROM1 mRNA (PMID 38156290, 38200189)
- [Air Pollutants results in increased abundance of the compound analog] which results in increased expression of ROR1 mRNA (PMID 38156290)
- [Air Pollutants results in increased abundance of the compound] which results in decreased expression of ROR1 mRNA (PMID 37586242)
- [Air Pollutants results in increased abundance of the compound] which results in decreased expression of ROR2 mRNA (PMID 38156290)
- [dihydroxy-vitamin D3 results in decreased susceptibility to the compound] which results in increased expression of RORC mRNA (PMID 28463086)
- [Air Pollutants results in increased abundance of the compound] which results in decreased expression of RP2 mRNA (PMID 37586242)
- [Air Pollutants results in increased abundance of the compound] which results in decreased expression of RP9 mRNA (PMID 37586242)
- [Air Pollutants results in increased abundance of the compound] which results in increased expression of RP9 mRNA (PMID 38156290)
- [Air Pollutants results in increased abundance of the compound] which results in decreased expression of RPA1 mRNA (PMID 37586242)
- [Air Pollutants results in increased abundance of the compound] which results in decreased expression of RPA2 mRNA (PMID 37586242)
- [Air Pollutants results in increased abundance of the compound] which results in decreased expression of RPA3 mRNA (PMID 37586242)
- [Air Pollutants results in increased abundance of the compound] which results in decreased expression of RPAP3 mRNA (PMID 37586242)
- [Air Pollutants results in increased abundance of the compound analog] which results in increased expression of RPF2 mRNA (PMID 38156290)
- [Air Pollutants results in increased abundance of the compound] which results in decreased expression of RPF2 mRNA (PMID 37586242)
- [Air Pollutants results in increased abundance of the compound] which results in increased expression of RPF2 mRNA (PMID 38156290)
- [Air Pollutants results in increased abundance of the compound] which results in decreased expression of RPIA mRNA (PMID 37586242)
- [[Gasoline co-treated with Ethanol] results in increased abundance of [the compound co-treated with Polycyclic Aromatic Hydrocarbons]] which results in increased expression of RPL10A mRNA (PMID 29432896)
- [[Gasoline co-treated with isobutyl alcohol] results in increased abundance of [the compound co-treated with Polycyclic Aromatic Hydrocarbons]] which results in increased expression of RPL10A mRNA (PMID 29432896)
- [[Gasoline co-treated with 1-Butanol] results in increased abundance of [the compound co-treated with Polycyclic Aromatic Hydrocarbons]] which results in increased expression of RPL10P9 mRNA (PMID 29432896)
- [[Gasoline co-treated with Ethanol] results in increased abundance of [the compound co-treated with Polycyclic Aromatic Hydrocarbons]] which results in increased expression of RPL10P9 mRNA (PMID 29432896)
- [[Gasoline co-treated with isobutyl alcohol] results in increased abundance of [the compound co-treated with Polycyclic Aromatic Hydrocarbons]] which results in increased expression of RPL10P9 mRNA (PMID 29432896)
- [Gasoline results in increased abundance of [the compound co-treated with Polycyclic Aromatic Hydrocarbons]] which results in increased expression of RPL10P9 mRNA (PMID 29432896)
- [Air Pollutants results in increased abundance of the compound] which results in decreased expression of RPL12P20 mRNA (PMID 38156290)
- [[Gasoline co-treated with isobutyl alcohol] results in increased abundance of [the compound co-treated with Polycyclic Aromatic Hydrocarbons]] which results in decreased expression of RPL12P32 mRNA (PMID 29432896)
- [[Gasoline co-treated with Ethanol] results in increased abundance of [the compound co-treated with Polycyclic Aromatic Hydrocarbons]] which results in increased expression of RPL13 mRNA (PMID 29432896)
- [[Vehicle Emissions results in increased abundance of Air Pollutants] which results in increased abundance of the compound] which results in increased expression of RPL13A mRNA (PMID 29980036)
- [Air Pollutants results in increased abundance of the compound] which results in decreased expression of RPL14 mRNA (PMID 37586242)
- [Air Pollutants results in increased abundance of the compound] which results in decreased expression of RPL15 mRNA (PMID 37586242)
- [[Gasoline co-treated with 1-Butanol] results in increased abundance of [the compound co-treated with Polycyclic Aromatic Hydrocarbons]] which results in decreased expression of RPL15P17 mRNA (PMID 29432896)
- [Gasoline results in increased abundance of [the compound co-treated with Polycyclic Aromatic Hydrocarbons]] which results in decreased expression of RPL15P17 mRNA (PMID 29432896)
- [Gasoline results in increased abundance of [the compound co-treated with Polycyclic Aromatic Hydrocarbons]] which results in decreased expression of RPL15P20 mRNA (PMID 29432896)
- [Gasoline results in increased abundance of [the compound co-treated with Polycyclic Aromatic Hydrocarbons]] which results in decreased expression of RPL17P33 mRNA (PMID 29432896)
- [[Gasoline co-treated with Ethanol] results in increased abundance of [the compound co-treated with Polycyclic Aromatic Hydrocarbons]] which results in decreased expression of RPL17P7 mRNA (PMID 29432896)
- [Air Pollutants results in increased abundance of the compound analog] which results in decreased expression of RPL18A mRNA (PMID 38156290)
- [Vehicle Emissions results in increased abundance of the compound] which results in increased expression of RPL18A mRNA (PMID 36877189)
- [Air Pollutants results in increased abundance of the compound analog] which results in decreased expression of RPL18AP3 mRNA (PMID 38156290)
- [[Gasoline co-treated with 1-Butanol] results in increased abundance of [the compound co-treated with Polycyclic Aromatic Hydrocarbons]] which results in increased expression of RPL19P9 mRNA (PMID 29432896)
- [Air Pollutants results in increased abundance of the compound] which results in decreased expression of RPL21 mRNA (PMID 35653832)
- [[Gasoline co-treated with isobutyl alcohol] results in increased abundance of [the compound co-treated with Polycyclic Aromatic Hydrocarbons]] which results in increased expression of RPL21P119 mRNA (PMID 29432896)
- [[Gasoline co-treated with isobutyl alcohol] results in increased abundance of [the compound co-treated with Polycyclic Aromatic Hydrocarbons]] which results in increased expression of RPL21P16 mRNA (PMID 29432896)
- [[Gasoline co-treated with Ethanol] results in increased abundance of [the compound co-treated with Polycyclic Aromatic Hydrocarbons]] which results in increased expression of RPL21P28 mRNA (PMID 29432896)
- [[Gasoline co-treated with isobutyl alcohol] results in increased abundance of [the compound co-treated with Polycyclic Aromatic Hydrocarbons]] which results in increased expression of RPL21P28 mRNA (PMID 29432896)
- [Air Pollutants results in increased abundance of the compound analog] which results in increased expression of RPL22L1 mRNA (PMID 38156290)
- [Air Pollutants results in increased abundance of the compound] which results in decreased expression of RPL22L1 mRNA (PMID 37586242)
- [Air Pollutants results in increased abundance of the compound] which results in increased expression of RPL22L1 mRNA (PMID 38156290)
- [Air Pollutants results in increased abundance of the compound] which results in increased expression of RPL23AP53 mRNA (PMID 37586242)
- [[Gasoline co-treated with 1-Butanol] results in increased abundance of [the compound co-treated with Polycyclic Aromatic Hydrocarbons]] which results in decreased expression of RPL23P6 mRNA (PMID 29432896)
- [Gasoline results in increased abundance of [the compound co-treated with Polycyclic Aromatic Hydrocarbons]] which results in decreased expression of RPL23P6 mRNA (PMID 29432896)
- [Air Pollutants results in increased abundance of the compound] which results in decreased expression of RPL24 mRNA (PMID 37586242)
- [[Gasoline co-treated with 1-Butanol] results in increased abundance of [the compound co-treated with Polycyclic Aromatic Hydrocarbons]] which results in increased expression of RPL26 mRNA (PMID 29432896)
- [Air Pollutants results in increased abundance of the compound] which results in decreased expression of RPL26L1 mRNA (PMID 37586242)
- [Air Pollutants results in increased abundance of the compound] which results in decreased expression of RPL27 mRNA (PMID 37586242)
- [[Gasoline co-treated with isobutyl alcohol] results in increased abundance of [the compound co-treated with Polycyclic Aromatic Hydrocarbons]] which results in decreased expression of RPL27 mRNA (PMID 29432896)
- [Air Pollutants results in increased abundance of the compound] which results in decreased expression of RPL29 mRNA (PMID 37586242)
- [Vehicle Emissions results in increased abundance of the compound] which results in decreased expression of RPL29 mRNA (PMID 36877189)
- [[Gasoline co-treated with Ethanol] results in increased abundance of [the compound co-treated with Polycyclic Aromatic Hydrocarbons]] which results in increased expression of RPL29P11 mRNA (PMID 29432896)
- [[Gasoline co-treated with isobutyl alcohol] results in increased abundance of [the compound co-treated with Polycyclic Aromatic Hydrocarbons]] which results in increased expression of RPL29P11 mRNA (PMID 29432896)
- [Gasoline results in increased abundance of [the compound co-treated with Polycyclic Aromatic Hydrocarbons]] which results in increased expression of RPL29P11 mRNA (PMID 29432896)
- [Air Pollutants results in increased abundance of the compound] which results in decreased expression of RPL31 mRNA (PMID 37586242)
- [[Gasoline co-treated with Ethanol] results in increased abundance of [the compound co-treated with Polycyclic Aromatic Hydrocarbons]] which results in decreased expression of RPL34 mRNA (PMID 29432896)
- [[Gasoline co-treated with isobutyl alcohol] results in increased abundance of [the compound co-treated with Polycyclic Aromatic Hydrocarbons]] which results in decreased expression of RPL34 mRNA (PMID 29432896)
- [Gasoline results in increased abundance of [the compound co-treated with Polycyclic Aromatic Hydrocarbons]] which results in decreased expression of RPL34 mRNA (PMID 29432896)
- [Air Pollutants results in increased abundance of the compound] which results in decreased expression of RPL35 mRNA (PMID 37586242)
- [[Gasoline co-treated with Ethanol] results in increased abundance of [the compound co-treated with Polycyclic Aromatic Hydrocarbons]] which results in increased expression of RPL36AP37 mRNA (PMID 29432896)
- [[Gasoline co-treated with isobutyl alcohol] results in increased abundance of [the compound co-treated with Polycyclic Aromatic Hydrocarbons]] which results in increased expression of RPL36AP37 mRNA (PMID 29432896)
- [Air Pollutants results in increased abundance of the compound] which results in decreased expression of RPL37A-DT mRNA (PMID 38156290)
- [Air Pollutants results in increased abundance of the compound] which results in decreased expression of RPL38 mRNA (PMID 37586242)
- [Air Pollutants results in increased abundance of the compound] which results in decreased expression of RPL39L mRNA (PMID 37586242)
- [[Gasoline co-treated with Ethanol] results in increased abundance of [the compound co-treated with Polycyclic Aromatic Hydrocarbons]] which results in increased expression of RPL4P5 mRNA (PMID 29432896)
- [Vehicle Emissions results in increased abundance of the compound] which results in decreased expression of RPL6 mRNA (PMID 36877189)
- [[Gasoline co-treated with Ethanol] results in increased abundance of [the compound co-treated with Polycyclic Aromatic Hydrocarbons]] which results in increased expression of RPL6P27 mRNA (PMID 29432896)
- [[Gasoline co-treated with isobutyl alcohol] results in increased abundance of [the compound co-treated with Polycyclic Aromatic Hydrocarbons]] which results in increased expression of RPL6P27 mRNA (PMID 29432896)
- [Air Pollutants results in increased abundance of the compound] which results in decreased expression of RPL7L1 mRNA (PMID 37586242)
- [[Gasoline co-treated with 1-Butanol] results in increased abundance of [the compound co-treated with Polycyclic Aromatic Hydrocarbons]] which results in decreased expression of RPL7L1 mRNA (PMID 29432896)
- [[Gasoline co-treated with isobutyl alcohol] results in increased abundance of [the compound co-treated with Polycyclic Aromatic Hydrocarbons]] which results in decreased expression of RPL7P22 mRNA (PMID 29432896)
- [Gasoline results in increased abundance of [the compound co-treated with Polycyclic Aromatic Hydrocarbons]] which results in increased expression of RPL7P22 mRNA (PMID 29432896)
- [[Gasoline co-treated with 1-Butanol] results in increased abundance of [the compound co-treated with Polycyclic Aromatic Hydrocarbons]] which results in decreased expression of RPL7P59 mRNA (PMID 29432896)
- [Gasoline results in increased abundance of [the compound co-treated with Polycyclic Aromatic Hydrocarbons]] which results in decreased expression of RPL7P59 mRNA (PMID 29432896)
- [Air Pollutants results in increased abundance of the compound] which results in decreased expression of RPL9 mRNA (PMID 37586242)
- [Air Pollutants results in increased abundance of the compound] which results in decreased expression of RPLP0 mRNA (PMID 37586242)
- [[Gasoline co-treated with 1-Butanol] results in increased abundance of [the compound co-treated with Polycyclic Aromatic Hydrocarbons]] which results in decreased expression of RPLP0P10 mRNA (PMID 29432896)
- [[Gasoline co-treated with 1-Butanol] results in increased abundance of [the compound co-treated with Polycyclic Aromatic Hydrocarbons]] which results in decreased expression of RPLP0P5 mRNA (PMID 29432896)
- [Vehicle Emissions results in increased abundance of the compound] which results in decreased expression of RPP14 mRNA (PMID 36877189)
- [[Gasoline co-treated with isobutyl alcohol] results in increased abundance of [the compound co-treated with Polycyclic Aromatic Hydrocarbons]] which results in decreased expression of RPP25L mRNA (PMID 29432896)
- [Air Pollutants results in increased abundance of the compound analog] which results in increased expression of RPP40 mRNA (PMID 38156290)
- [Air Pollutants results in increased abundance of the compound] which affects the methylation of and affects the expression of RPP40 mRNA (PMID 33212358)
- [Air Pollutants results in increased abundance of the compound] which results in decreased expression of RPP40 mRNA (PMID 37586242)
- [Air Pollutants results in increased abundance of the compound] which results in increased expression of RPPH1 mRNA (PMID 37586242)
- [Air Pollutants results in increased abundance of the compound analog] which results in decreased expression of RPS11P5 mRNA (PMID 38156290)
- [Air Pollutants results in increased abundance of the compound] which results in decreased expression of RPS11P5 mRNA (PMID 38156290)
- [[Gasoline co-treated with 1-Butanol] results in increased abundance of [the compound co-treated with Polycyclic Aromatic Hydrocarbons]] which results in increased expression of RPS12P22 mRNA (PMID 29432896)
- [Air Pollutants results in increased abundance of the compound] which results in decreased expression of RPS15 mRNA (PMID 38156290)
- [Air Pollutants results in increased abundance of the compound] which results in decreased expression of RPS15P4 mRNA (PMID 38156290)
- [[Gasoline co-treated with 1-Butanol] results in increased abundance of [the compound co-treated with Polycyclic Aromatic Hydrocarbons]] which results in decreased expression of RPS17P16 mRNA (PMID 29432896)
- [Air Pollutants results in increased abundance of the compound] which results in decreased expression of RPS24 mRNA (PMID 37586242)
- [Air Pollutants results in increased abundance of the compound] which results in decreased expression of RPS24P6 mRNA (PMID 38156290)
- [Air Pollutants results in increased abundance of the compound] which results in decreased expression of RPS26 mRNA (PMID 37586242)
- [[Gasoline co-treated with isobutyl alcohol] results in increased abundance of [the compound co-treated with Polycyclic Aromatic Hydrocarbons]] which results in decreased expression of RPS26P15 mRNA (PMID 29432896)
- [[Gasoline co-treated with isobutyl alcohol] results in increased abundance of [the compound co-treated with Polycyclic Aromatic Hydrocarbons]] which results in decreased expression of RPS26P2 mRNA (PMID 29432896)
- [[Gasoline co-treated with Ethanol] results in increased abundance of [the compound co-treated with Polycyclic Aromatic Hydrocarbons]] which results in decreased expression of RPS27 mRNA (PMID 29432896)
- [Air Pollutants results in increased abundance of the compound] which results in decreased expression of RPS27L mRNA (PMID 37586242)
- [[Gasoline co-treated with 1-Butanol] results in increased abundance of [the compound co-treated with Polycyclic Aromatic Hydrocarbons]] which results in decreased expression of RPS29P9 mRNA (PMID 29432896)
- [Gasoline results in increased abundance of [the compound co-treated with Polycyclic Aromatic Hydrocarbons]] which results in decreased expression of RPS29P9 mRNA (PMID 29432896)
- [[Gasoline co-treated with 1-Butanol] results in increased abundance of [the compound co-treated with Polycyclic Aromatic Hydrocarbons]] which results in decreased expression of RPS2P20 mRNA (PMID 29432896)
- [Vehicle Emissions results in increased abundance of the compound] which results in increased expression of RPS3 mRNA (PMID 36877189)
- [Vehicle Emissions results in increased abundance of the compound] which results in decreased expression of RPS3A mRNA (PMID 36877189)
- [[Gasoline co-treated with 1-Butanol] results in increased abundance of [the compound co-treated with Polycyclic Aromatic Hydrocarbons]] which results in decreased expression of RPS3AP25 mRNA (PMID 29432896)
- [[Gasoline co-treated with Ethanol] results in increased abundance of [the compound co-treated with Polycyclic Aromatic Hydrocarbons]] which results in decreased expression of RPS3AP47 mRNA (PMID 29432896)
- [Air Pollutants results in increased abundance of the compound] which results in decreased expression of RPS5 mRNA (PMID 37586242)
- [Air Pollutants results in increased abundance of the compound] which results in decreased expression of RPS6KA3 mRNA (PMID 37586242)
- [Vehicle Emissions results in increased abundance of the compound] which results in decreased expression of RPS6KA3 mRNA (PMID 36877189)
- [[Gasoline co-treated with 1-Butanol] results in increased abundance of [the compound co-treated with Polycyclic Aromatic Hydrocarbons]] which results in increased expression of RPS6KB2 mRNA (PMID 29432896)
- [Air Pollutants results in increased abundance of the compound] which results in increased expression of RPS6KL1 mRNA (PMID 38156290)
- [Air Pollutants results in increased abundance of the compound] which results in decreased expression of RPSA mRNA (PMID 37586242)
- [Air Pollutants results in increased abundance of the compound] which results in increased expression of RPTOR mRNA (PMID 37586242)
- [Air Pollutants results in increased abundance of the compound] which results in decreased expression of RPUSD2 mRNA (PMID 37586242)

Compound: Particulate Matter (MeSH D052638)
